RHEA:48876: protein O-GlcNAcase

Enzyme classification: EC 3.2.1.169, protein O-GlcNAcase
Equation: 3-O-(N-acetyl-beta-D-glucosaminyl)-L-seryl-[protein] + H2O = N-acetyl-D-glucosamine + L-seryl-[protein]
Left side:
- 3-O-(N-acetyl-beta-D-glucosaminyl)-L-seryl-[protein]: GENERIC:12251; reactive part O-(N-acetyl-beta-D-glucosaminyl)-L-serine residue (CHEBI:90838)
- H2O [water]: CHEBI:15377; formula H2O, charge 0; SMILES O
Right side:
- N-acetyl-D-glucosamine: CHEBI:506227; formula C8H15NO6, charge 0; SMILES CC(=O)N[C@H]1C(O)O[C@H](CO)[C@@H](O)[C@@H]1O
- L-seryl-[protein]: GENERIC:9863; reactive part L-serine residue (CHEBI:29999)
Reaction SMILES (left to right): *N[C@@H](CO[C@@H]1O[C@H](CO)[C@@H](O)[C@H](O)[C@H]1NC(C)=O)C(*)=O.[H]O[H]>>CC(=O)N[C@H]1C(O)O[C@H](CO)[C@@H](O)[C@@H]1O.*N[C@@H](CO)C(*)=O
Status: approved, chemically balanced.
Gene Ontology function: GO:0102571 [protein]-3-O-(N-acetyl-D-glucosaminyl)-L-serine/L-threonine O-N-acetyl-alpha-D-glucosaminase activity
Cross-references: MetaCyc RXN-11892; KEGG R09672

Enzymes curated in Swiss-Prot (7 proteins, 7 organisms):
- Bacteroides thetaiotaomicron (strain ATCC 29148 / DSM 2079 / JCM 5827 / CCUG 10774 / NCTC 10582 / VPI-5482 / E50): BT_4395, O-GlcNAcase BT_4395 (Q89ZI2; experimental; PMID:16565725)
- Clostridium perfringens (strain ATCC 13124 / DSM 756 / JCM 1290 / NCIMB 6125 / NCTC 8237 / Type A): nagJ, O-GlcNAcase NagJ (Q0TR53; experimental; PMID:16541109, PMID:18721751, PMID:22365600)
- Homo sapiens (Human): OGA, Protein O-GlcNAcase (O60502; experimental; PMID:11148210, PMID:11788610, PMID:18586680, PMID:20863279, PMID:22365600, PMID:28939839, PMID:20673219)
- Mus musculus (Mouse): Oga, Protein O-GlcNAcase (Q9EQQ9; experimental; PMID:16517082)
- Oceanicola granulosus (strain ATCC BAA-861 / DSM 15982 / KCTC 12143 / HTCC2516): OG2516_04129, Protein O-GlcNAcase (Q2CEE3; experimental; PMID:20863279)
- Rattus norvegicus (Rat): Oga, Protein O-GlcNAcase (Q8VIJ5; experimental; PMID:8034696)
- Clostridium perfringens (strain 13 / Type A): nagJ, O-GlcNAcase NagJ (Q8XL08; by similarity)

Literature: PMID:16533067, PMID:11148210, PMID:16541109, PMID:16584714, PMID:16565725, PMID:11788610, PMID:18721751, PMID:20673219, PMID:22365600, PMID:16517082, PMID:8034696, PMID:18586680, PMID:20863279
